(+)-thujan-3-ol dehydrogenase
Rhea reaction RHEA:32339

Enzyme classification: EC 1.1.1.323, (+)-thujan-3-ol dehydrogenase
Equation: (+)-thujan-3-ol + NADP(+) = (+)-thujan-3-one + NADPH + H(+)
Left side:
- (+)-thujan-3-ol: CHEBI:63902; formula C10H18O, charge 0; SMILES CC(C)[C@@]12C[C@@H](O)[C@@H](C)[C@@H]1C2
- NADP(+) [NADP(3−)]: CHEBI:58349; formula C21H25N7O17P3, charge -3; SMILES NC(=O)c1ccc[n+]([C@@H]2O[C@H](COP(=O)([O-])OP(=O)([O-])OC[C@H]3O[C@@H](n4cnc5c(N)ncnc54)[C@H](OP(=O)([O-])[O-])[C@@H]3O)[C@@H](O)[C@H]2O)c1
Right side:
- (+)-thujan-3-one [(+)-α-thujone]: CHEBI:50043; formula C10H16O, charge 0; SMILES CC(C)[C@@]12CC(=O)[C@@H](C)[C@@H]1C2
- NADPH [NADPH(4−)]: CHEBI:57783; formula C21H26N7O17P3, charge -4; SMILES NC(=O)C1=CN([C@@H]2O[C@H](COP(=O)([O-])OP(=O)([O-])OC[C@H]3O[C@@H](n4cnc5c(N)ncnc54)[C@H](OP(=O)([O-])[O-])[C@@H]3O)[C@@H](O)[C@H]2O)C=CC1
- H(+) [hydron]: CHEBI:15378; formula H, charge 1; SMILES [H+]
Reaction SMILES (left to right): [H][C@@]12C[C@]1(C(C)C)C[C@@H](O)[C@H]2C.NC(=O)C1=CC=C[N+]([C@@H]2O[C@H](COP(=O)([O-])OP(=O)([O-])OC[C@H]3O[C@@H](N4C=NC5=C4N=CN=C5N)[C@H](OP(=O)([O-])[O-])[C@@H]3O)[C@@H](O)[C@H]2O)=C1>>[H][C@@]12C[C@]1(C(C)C)CC(=O)[C@H]2C.NC(=O)C1=CN([C@@H]2O[C@H](COP(=O)([O-])OP(=O)([O-])OC[C@H]3O[C@@H](N4C=NC5=C4N=CN=C5N)[C@H](OP(=O)([O-])[O-])[C@@H]3O)[C@@H](O)[C@H]2O)C=CC1.[H+]
Status: approved, chemically balanced.
Gene Ontology function: GO:0004090 carbonyl reductase (NADPH) activity
Cross-references: MetaCyc RXN-12956; KEGG R09987
Comment: Published in: Croteau, R. and Felton, N.M. Substrate specificity of monoterpenol dehydrogenases from Foeniculum vulgare and Tanacetum vulgare. Phytochemistry 19 (1980) 1343–1347.
Specific form of: a secondary alcohol + NADP(+) = a ketone + NADPH + H(+) (RHEA:19257)
